EC 1.14.12.6: 2-hydroxycyclohexanone 2-monooxygenase (BRENDA)
Class: Oxidoreductases > Acting on paired donors, with incorporation or reduction of molecular oxygen > With NADH or NADPH as one donor, and incorporation of two atoms of oxygen into the other donor
transferred to EC 1.14.13.66